2-butyne-1,4-diol:NAD+ 1-oxidoreductase
KEGG reaction R03963

Equation:
2-Butyne-1,4-diol + NAD+ <=> 4-Hydroxy-2-butynal + NADH + H+

Compounds:
  NAD+ (C00003, C21H28N7O14P2)
  NADH (C00004, C21H29N7O14P2)
  H+ (C00080, H)
  2-Butyne-1,4-diol (C02497, C4H6O2)
  4-Hydroxy-2-butynal (C02648, C4H4O2)

Substrate-product pairs:
  NAD+ / NADH (RC00001)
  2-Butyne-1,4-diol / 4-Hydroxy-2-butynal (RC01039)

Enzymes:
  2-alkyn-1-ol dehydrogenase (EC 1.1.1.165)

Cross-references:
  RHEA: 19104
